PYY-(13-36) (mouse, rat, pig)
Type: peptide

Targets:
- Y1 receptor [Npy1r] (agonist, full agonist; pKi 7.5; rat; PMID 9145427)
- Y2 receptor [NPY2R] (agonist, full agonist; pKi 8.8-9.4; human; PMID 8632753, 7592910)
- Y4 receptor [Npy4r] (agonist, full agonist; pKi 6.2; rat; PMID 9210181)
- Y4 receptor [Npy4r] (agonist, full agonist; pKi 7.5; rat; PMID 9145427)
- Y5 receptor [NPY5R] (agonist, full agonist; pKi 7.1; human; PMID 8824284)
- Y5 receptor [Npy5r] (agonist, full agonist; pKi 7.1; rat; PMID 8824284)